p53 pathway
Signed pathway graph from NCI-PID. Organism: Homo sapiens.
Genes (44): ABL1, AKT1, ATM, ATR, CCNG1, CDK2, CDKN2A, CHEK2, COP1, CSE1L, DAXX, DYRK2, E4F1, FBXO11, GSK3B, HIPK2, HUWE1, KAT2B, KAT5, KAT8, KMT5A, MAPK14, MDM2, MDM4, NEDD8, PIN1, PPM1D, PPP1R13L, PRMT5, RASSF1, RCHY1, RPL11, RPL23, RPL5, SETD7, SKP2, SMYD2, STRAP, TP53, TP53AIP1, TTC5, UBE2D1, USP7, YY1

DNA damage activates or gives rise to (+) p53 (tetramer); DYRK2; MDM4; TP53; TTC5; MDM2
DNA damage promotes (+) proteasomal ubiquitin-dependent protein catabolic process (process)
ATM activates or gives rise to (+) DYRK2; MDM4; TTC5; MDM2; TP53
DYRK2 activates or gives rise to (+) p53 (tetramer)
Cbp/p300 activates or gives rise to (+) p53 (tetramer)
Ultraviolet Radiation activates or gives rise to (+) p53 (tetramer); TP53
ATR activates or gives rise to (+) TP53; MDM2
CDK2/Cyclin A activates or gives rise to (+) TP53; MDM2
HUWE1 promotes (+) proteasomal ubiquitin-dependent protein catabolic process (process)
Ionizing Radiation activates or gives rise to (+) p53 (tetramer); TP53
KAT2B activates or gives rise to (+) MDM2; p53 (tetramer)
MAPK14 activates or gives rise to (+) p53 (tetramer); TP53
p14ARF/ARF-BP1 is a complex of HUWE1, p14ARF
ABL1 activates or gives rise to (+) MDM2
AKT1 activates or gives rise to (+) MDM2/UBCH5
CHK1-2 activates or gives rise to (+) TP53
CK1 family activates or gives rise to (+) TP53
CSE1L activates transcription of (+) TP53AIP1
Chk2 activates or gives rise to (+) MDM4
MDM4 inhibits (-) MDM2
MDM4 promotes (+) proteasomal ubiquitin-dependent protein catabolic process (process)
E4F1 activates or gives rise to (+) p53 (tetramer)
G1/S transition of mitotic cell cycle activates or gives rise to (+) MDM2
HAUSP/DAXX activates or gives rise to (+) MDM2
HIPK2 activates or gives rise to (+) p53 (tetramer)
JNK1-2-active activates or gives rise to (+) TP53
KAT5 activates or gives rise to (+) p53 (tetramer)
MDM2/KAP1 activates or gives rise to (+) TP53
PKC delta activates or gives rise to (+) p53 (tetramer)
Cyclin G1/PP2A-Bprime is a complex of PP2A-Bprime, CCNG1
Cyclin G1/PP2A-Bprime activates or gives rise to (+) MDM2
PPM1D activates or gives rise to (+) MDM2
PPP1R13L inhibits (-) p53 (tetramer)
STRAP/PRMT5 is a complex of PRMT5, TTC5
STRAP/PRMT5 activates or gives rise to (+) p53 (tetramer)
RASSF1 inhibits (-) MDM2
RCHY1 promotes (+) proteasomal ubiquitin-dependent protein catabolic process (process)
RFWD2 promotes (+) proteasomal ubiquitin-dependent protein catabolic process (process)
SET8 activates or gives rise to (+) p53 (tetramer)
SETD7 activates or gives rise to (+) p53 (tetramer)
Cbp/p300/SKP2 is a complex of SKP2, Cbp/p300
Cbp/p300/SKP2 inhibits (-) p53 (tetramer)
SMYD2 activates or gives rise to (+) p53 (tetramer)
Thymocyte promotes (+) apoptosis (process)
USP7 activates or gives rise to (+) TP53
hMOF activates or gives rise to (+) p53 (tetramer)
histone deacetylase activity activates or gives rise to (+) TP53
response to DNA damage stimulus activates or gives rise to (+) MDM2
response to DNA damage stimulus inhibits (-) MDM2
MDM2 inhibits (-) TP53
MDM2 promotes (+) proteasomal ubiquitin-dependent protein catabolic process (process)
MDM2/UBCH5 is a complex of UBE2D1, MDM2
MDM2/UBCH5 activates or gives rise to (+) MDM2/UBCH5; TP53
MDM2/UBCH5 promotes (+) proteasomal ubiquitin-dependent protein catabolic process (process)
MDM2/UBCH5/Cbp/p300 is a complex of Cbp/p300, MDM2/UBCH5
MDM2/UBCH5/Cbp/p300 promotes (+) proteasomal ubiquitin-dependent protein catabolic process (process)
MDM2/UBCH5/YY1 is a complex of YY1, MDM2/UBCH5
MDM2/UBCH5/YY1 activates or gives rise to (+) TP53
p14ARF/MDM2 is a complex of MDM2, p14ARF
MDM2/RPL5/RPL11/RPL23 is a complex of RPL23, RPL11, RPL5, MDM2
response to endoplasmic reticulum stress activates or gives rise to (+) GSK3B
GSK3B activates or gives rise to (+) TP53
TP53 inhibits (-) TP53
TP53 promotes (+) apoptosis (process); autophagy (process); proteasomal ubiquitin-dependent protein catabolic process (process)
p53/NEDD8 is a complex of MDM2, Ultraviolet Radiation, FBXO11, NEDD8, TP53
p53/PIN1 is a complex of PIN1, TP53
p53/PIN1 suppresses (-) proteasomal ubiquitin-dependent protein catabolic process (process)
proteasomal ubiquitin-dependent protein catabolic process promotes (+) autophagy (process)
response to stress activates or gives rise to (+) p53 (tetramer)
p53 (tetramer) is a complex of TP53
p53 (tetramer) activates or gives rise to (+) p53 (tetramer)
p53 (tetramer) activates transcription of (+) TP53AIP1
p53 (tetramer) inhibits (-) p53 (tetramer)